Reduced levels of BDNF leads to Reduced, Presynaptic release of glutamate
Key event relationship 354, AOP-Wiki
Upstream event: Reduced levels of BDNF
Downstream event: Reduced, Presynaptic release of glutamate

Part of:
- Chronic binding of antagonist to N-methyl-D-aspartate receptors (NMDARs) during brain development induces impairment of learning and memory abilities (AOP 13)

Description:
BDNF, acting via its specific presynaptic receptor TrkB, has been shown to increase excitatory synaptic transmission by triggering presynaptic glutamate release in hippocampal cultures as well as in hippocampal and cortical slices (Lessmann et al., 1994; Kang and Schuman, 1995; Carmignoto et al., 1997; Mohajerani et al., 2007).

Biological plausibility:
Experimentally, it has been shown that presynaptically, BDNF enhances glutamate release and increases the frequency of mEPSCs in hippocampal neurons of rat (Lessmann and Heumann, 1998; Takei et al., 1998; Minichiello, 2009). It has been reported that BDNF rapidly induces glutamate transporter-mediated glutamate release via phospholipase C-γ (PLC-γ)/Ca2+ signaling and that antidepressants enhance PLC-γ/Ca2+ signaling leading to reduced levels of BDNF that cause decreased glutamate release (Numakawa et al., 2002; Yagasaki et al., 2006).

Empirical evidence:
Include consideration of temporal concordance here
- In cortical cultured neurons obtained from PND 2-3 rat pups, BDNF fails to induce glutamate release at DIV 3 and 4. However, after 5 days in vitro culture or more (DIV 6-9), BDNF (100 ng/ml) induces significant glutamate release (2-2.8 fold) within 1 min after exogenous application (Numakawa et al., 2002).
- It has been shown that there is a dose-dependent effect of BDNF on the glutamate release. The glutamate release is initially observed at 5 ng/ml BDNF and reaches a plateau at 100 ng/ml (Numakawa et al., 2002).
- No studies have been found in the literature measuring both KEs after exposure to the stressors. Interestingly, proton magnetic resonance spectroscopy in adults with childhood lead exposure shows decrease in a composite of glutamate and glutamine in vermis and in parietal white matter of the brain (Cecil et al., 2011).

Uncertainties and inconsistencies:
Recently, in heterozygous BDNF-knockout (BDNF+/−) mice it has been demonstrated that the reduced BDNF levels did not affect presynaptic glutamate release (Meis et al., 2012).

Quantitative understanding:
Is it known how much change in the first event is needed to impact the second?
Are there known modulators of the response-response relationships?
Are there models or extrapolation approaches that help describe those relationships?
No enough data is available to address the questions above.

References:
Carmignoto G, Pizzorusso T, Tia S, Vicini S. (1997) Brain-derived neurotrophic factor and nerve growth factor potentiate excitatory synaptic transmission in the rat visual cortex. J Physiol. 498: 153-164.
Cecil KM, Dietrich KN, Altaye M, Egelhoff JC, Lindquist DM, Brubaker CJ, Lanphear BP. (2011) Proton magnetic resonance spectroscopy in adults with childhood lead exposure. Environ Health Perspect. 119: 403-408.
Kang H, Schuman EM. (1995) Long-lasting neurotrophin-induced enhancement of synaptic transmission in the adult hippocampus. Science. 267: 1658-1662.
Lessmann V, Gottmann K, Heumann R. (1994) BDNF and NT-4/5 enhance glutamatergic synaptic transmission in cultured hippocampal neurones. Neuroreport 6: 21-25.
Lessmann V, Heumann R. (1998) Modulation of unitary glutamatergic synapses by neurotrophin-4/5 or brain-derived neurotrophic factor in hippocampal microcultures: presynaptic enhancement depends on pre-established paired-pulse facilitation. Neuroscience 86: 399-413.
Meis S, Endres T, Lessmann V. (2012) Postsynaptic BDNF signalling regulates long-term potentiation at thalamo-amygdala afferents. J Physiol. 590: 193-208.
Minichiello L. (2009) TrkB signalling pathways in LTP and learning. Nat Rev Neurosci. 10: 850-860.
Mohajerani MH, Sivakumaran S, Zacchi P, Aguilera P, Cherubini E. (2007) Correlated network activity enhances synaptic efficacy via BDNF and the ERK pathway at immature CA3 CA1 connections in the hippocampus. Proc Natl Acad Sci U S A. 104: 13176-13181.
Numakawa T, Yamagishi S, Adachi N, Matsumoto T, Yokomaku D, Yamada M, Hatanaka H. (2002) Brain-derived neurotrophic factor-induced potentiation of Ca2+ oscillations in developing J Biol Chem. 277: 6520-6529.
Takei N, Numakawa T, Kozaki S, Sakai N, Endo Y, Takahashi M, et al. (1998) Brain-derived neurotrophic factor induces rapid and transient release of glutamate through the non-exocytotic pathway from cortical neurons. J Biol Chem. 273: 27620-27624.
Yagasaki Y, Numakawa T, Kumamaru E, Hayashi T, Su TP, Kunugi H. (2006) Chronic antidepressants potentiate via sigma-1 receptors the brain-derived neurotrophic factor-induced signaling for glutamate release. J Biol Chem. 281: 12941-12949.